MNXR194280: reaction in the MetaNetX namespace

Reaction: N(6)-acetyl-L-lysyl-[protein] + phosphate = L-lysyl-[protein] + acetyl phosphate
Not balanced or not checked.
Compounds:
- N(6)-acetyl-L-lysyl-[protein] (MNXM1090220; rheaG:10731)
- phosphate (MNXM9; chebi:43474), HO4P, charge -2, SMILES [H]OP(=O)([O-])[O-]
- L-lysyl-[protein] (MNXM1091310; rheaG:9752)
- acetyl phosphate (MNXM280; chebi:22191), C2H3O5P, charge -2, SMILES CC(=O)OP(=O)([O-])[O-]

The same reaction in each source database:
- Rhea 64460: acetyl phosphate + L-lysyl-[protein] = N(6)-acetyl-L-lysyl-[protein] + phosphate + H(+)
